tricetin methylation

Source: MetaCyc pathway diagram

Processes:
1. SAM + tricetin => SAH + 3'-O-methyltricetin + H+
   catalysed by: flavonoid O-methyltransferase
2. SAM + 3'-O-methyltricetin => H+ + 3',5'-O-dimethyltricetin + SAH
   catalysed by: flavonoid O-methyltransferase
3. 3',5'-O-dimethyltricetin + SAM => H+ + 3',4',5'-O-trimethyltricetin + SAH
   catalysed by: flavonoid O-methyltransferase

Identifier: PWY-6631
